ADP-ribose diphosphatase
Rhea reaction RHEA:10412

Enzyme classification: EC 3.6.1.13, ADP-ribose diphosphatase; EC 3.6.1.53, Mn(2+)-dependent ADP-ribose/CDP-alcohol diphosphatase
Equation: ADP-D-ribose + H2O = D-ribose 5-phosphate + AMP + 2 H(+)
Left side:
- ADP-D-ribose [ADP-D-ribose(2−)]: CHEBI:57967; formula C15H21N5O14P2, charge -2; SMILES Nc1ncnc2c1ncn2[C@@H]1O[C@H](COP(=O)([O-])OP(=O)([O-])OC[C@H]2OC(O)[C@H](O)[C@@H]2O)[C@@H](O)[C@H]1O
- H2O [water]: CHEBI:15377; formula H2O, charge 0; SMILES O
Right side:
- D-ribose 5-phosphate [D-ribofuranose 5-phosphate(2−)]: CHEBI:78346; formula C5H9O8P, charge -2; SMILES O=P([O-])([O-])OC[C@H]1OC(O)[C@H](O)[C@@H]1O
- AMP [adenosine 5'-monophosphate(2−)]: CHEBI:456215; formula C10H12N5O7P, charge -2; SMILES Nc1ncnc2c1ncn2[C@@H]1O[C@H](COP(=O)([O-])[O-])[C@@H](O)[C@H]1O
- 2 x H(+) [hydron]: CHEBI:15378; formula H, charge 1; SMILES [H+]
Reaction SMILES (left to right): NC1=C2/N=C\N([C@@H]3O[C@H](COP(=O)([O-])OP(=O)([O-])OC[C@H]4OC(O)[C@H](O)[C@@H]4O)[C@@H](O)[C@H]3O)C2=NC=N1.[H]O[H]>>O=P([O-])([O-])OC[C@H]1OC(O)[C@H](O)[C@@H]1O.NC1=NC=NC2=C1N=CN2[C@@H]1O[C@H](COP(=O)([O-])[O-])[C@@H](O)[C@H]1O.[H+].[H+]
Status: approved, chemically balanced.
Gene Ontology function: GO:0047631 ADP-ribose diphosphatase activity
Cross-references: Reactome R-HSA-2393939.6; Reactome R-HSA-2393954.5; Reactome R-HSA-5696049.3; EcoCyc RXN0-1441; MetaCyc RXN0-1441; KEGG R01054

Enzymes curated in Swiss-Prot (39 proteins, 22 organisms):
- Arabidopsis thaliana (Mouse-ear cress): NUDT23, Nudix hydrolase 23, chloroplastic (P93740; physiological direction left-to-right; experimental; PMID:18815383); NUDT10, Nudix hydrolase 10 (Q6NPD7; physiological direction left-to-right; curator inference; PMID:15878881); NUDT2, Nudix hydrolase 2 (Q94B74; experimental; PMID:15878881); NUDT4, Nudix hydrolase 4 (Q9LE73); At4g24730, Manganese-dependent ADP-ribose/CDP-alcohol diphosphatase (Q9SB68); NUDT6, Nudix hydrolase 6 (Q9SJC4; curator inference; PMID:15878881); NUDT7, Nudix hydrolase 7 (Q9SU14); NUDT14, Nudix hydrolase 14, chloroplastic (Q9SZ63; physiological direction left-to-right; experimental; PMID:16774931, PMID:18815383)
- Autographa californica nuclear polyhedrosis virus (AcMNPV): Protein ADP-ribose pyrophosphatase ORF38 (P21290; experimental; PMID:17174373)
- Danio rerio (Zebrafish) (Brachydanio rerio): adprm, Manganese-dependent ADP-ribose/CDP-alcohol diphosphatase (Q7T291; experimental; PMID:22848751)
- Escherichia coli (strain K12): nudE, ADP compounds hydrolase NudE (P45799); nudF, ADP-ribose pyrophosphatase (Q93K97; experimental; PMID:11323725)
- Homo sapiens (Human): NUDT14, Uridine diphosphate glucose pyrophosphatase NUDT14 (O95848; physiological direction left-to-right; experimental; PMID:12429023, PMID:38635563); ADPRM, Manganese-dependent ADP-ribose/CDP-alcohol diphosphatase (Q3LIE5; experimental; PMID:25692488); NUDT9, ADP-ribose pyrophosphatase (Q9BW91; experimental; PMID:11385575, PMID:37343711); NUDT5, ADP-sugar pyrophosphatase (Q9UKK9; physiological direction left-to-right; experimental; PMID:17052728, PMID:21389046, PMID:38635563)
- Mus musculus (Mouse): Nudt9, ADP-ribose pyrophosphatase (Q8BVU5; by similarity); Adprm, Manganese-dependent ADP-ribose/CDP-alcohol diphosphatase (Q99KS6; by similarity); Nudt14, Uridine diphosphate glucose pyrophosphatase NUDT14 (Q9D142; physiological direction left-to-right; experimental; PMID:19896456); Nudt5, ADP-sugar pyrophosphatase (Q9JKX6; physiological direction left-to-right; by similarity)
- Mycobacterium tuberculosis (strain ATCC 25618 / H37Rv): Rv1700, ADP-ribose pyrophosphatase (I6X235; experimental; PMID:27683242)
- Rattus norvegicus (Rat): Adprm, Manganese-dependent ADP-ribose/CDP-alcohol diphosphatase (Q5M886; experimental; PMID:18352857); Nudt9, ADP-ribose pyrophosphatase (Q5XIG0; by similarity); Nudt5, ADP-sugar pyrophosphatase (Q6AY63; physiological direction left-to-right; by similarity)
- Saccharomyces cerevisiae (strain ATCC 204508 / S288c) (Baker's yeast): YSA1, ADP-ribose pyrophosphatase (Q01976; physiological direction left-to-right; experimental; PMID:10542272)
- Sus scrofa (Pig): NUDT14, Uridine diphosphate glucose pyrophosphatase NUDT14 (Q865Y9; physiological direction left-to-right; experimental; PMID:12429023)
- Triticum aestivum (Wheat): NPP, Nucleotide pyrophosphatase/phosphodiesterase 1 (D9YT79; physiological direction left-to-right; experimental)
- Bacillus subtilis (strain 168): nudF, ADP-ribose pyrophosphatase (P54570)
- Bos taurus (Bovine): ADPRM, Manganese-dependent ADP-ribose/CDP-alcohol diphosphatase (A7YY53; by similarity); NUDT14, Uridine diphosphate glucose pyrophosphatase NUDT14 (Q05B60; physiological direction left-to-right; by similarity)
- Escherichia coli O157:H7: nudF, ADP-ribose pyrophosphatase (P83843)
- Escherichia coli O6:H1 (strain CFT073 / ATCC 700928 / UPEC): nudF, ADP-ribose pyrophosphatase (P83842)
- Haemophilus influenzae (strain ATCC 51907 / DSM 11121 / KW20 / Rd): nudF, ADP-ribose pyrophosphatase (P44684)
- Methanocaldococcus jannaschii (strain ATCC 43067 / DSM 2661 / JAL-1 / JCM 10045 / NBRC 100440) (Methanococcus jannaschii): nudF, ADP-ribose pyrophosphatase (Q58549)
- Oryza sativa subsp. japonica (Rice): Os07g0688000, Manganese-dependent ADP-ribose/CDP-alcohol diphosphatase (Q8H5F8)
- Pongo abelii (Sumatran orangutan) (Pongo pygmaeus abelii): NUDT5, ADP-sugar pyrophosphatase (Q5RCY2; physiological direction left-to-right; by similarity)
- Shigella flexneri: nudF, ADP-ribose pyrophosphatase (P83844)
- Xenopus laevis (African clawed frog): adprm, Manganese-dependent ADP-ribose/CDP-alcohol diphosphatase (Q7T0Q0; by similarity)
- Xenopus tropicalis (Western clawed frog) (Silurana tropicalis): adprm, Manganese-dependent ADP-ribose/CDP-alcohol diphosphatase (Q66JJ3; by similarity)

Literature: PMID:18352857, PMID:7819284, PMID:12429023
